A KEGG reference pathway (all organisms) (part 2 of 3)

Reaction sequence 7
Step 10: Phosphoenolpyruvate => Pyruvate. Reaction R00200: ATP + Pyruvate <=> ADP + Phosphoenolpyruvate [EC 2.7.1.40]. Catalysed by pyruvate kinase (PK, pyk, K00873); pyruvate kinase isozymes R/L (PKLR, K12406).

Reaction sequence 8
Step 1: D-Ribulose 1,5-bisphosphate => 2-Phosphoglycolate + 3-Phospho-D-glycerate. Reaction R03140: D-Ribulose 1,5-bisphosphate + Oxygen <=> 3-Phospho-D-glycerate + 2-Phosphoglycolate [EC 4.1.1.39]. Catalysed by ribulose-bisphosphate carboxylase large chain (rbcL, cbbL, K01601); ribulose-bisphosphate carboxylase small chain (rbcS, cbbS, K01602).
Step 2: 2-Phosphoglycolate => Glycolate. Reaction R01334: 2-Phosphoglycolate + H2O <=> Glycolate + Orthophosphate [EC 3.1.3.18]. Catalysed by phosphoglycolate phosphatase (PGP, PGLP, K19269).
Step 3: Reaction R00475: Glycolate + Oxygen <=> Glyoxylate + Hydrogen peroxide [EC 1.1.3.15]. Catalysed by (S)-2-hydroxy-acid oxidase (HAO, K11517).
Step 4: Hydrogen peroxide => Oxygen. Reaction R00009: 2 Hydrogen peroxide <=> Oxygen + 2 H2O [EC 1.11.1.21, 1.11.1.6]. Catalysed by catalase (katE, CAT, K03781).
Step 5: From the product of step 3: Glyoxylate + L-Glutamate => 2-Oxoglutarate + Glycine. Reaction R00372: Glycine + 2-Oxoglutarate <=> Glyoxylate + L-Glutamate [EC 2.6.1.4, 2.6.1.44, 2.6.1.-]. Catalysed by alanine-glyoxylate transaminase / (R)-3-amino-2-methylpropionate-pyruvate transaminase (AGXT2, K00827); alanine-glyoxylate transaminase / serine-glyoxylate transaminase / serine-pyruvate transaminase (AGXT, K00830); glutamate--glyoxylate aminotransferase (GGAT, K14272).
  Alternative to step 5: Glyoxylate => Glycine. Reaction R00369: L-Alanine + Glyoxylate <=> Pyruvate + Glycine [EC 2.6.1.44, 2.6.1.-]. Catalysed by alanine-glyoxylate transaminase / (R)-3-amino-2-methylpropionate-pyruvate transaminase (AGXT2, K00827); alanine-glyoxylate transaminase / serine-glyoxylate transaminase / serine-pyruvate transaminase (AGXT, K00830); glutamate--glyoxylate aminotransferase (GGAT, K14272).
Step 6: Glycine => L-Serine. Reaction R00945: 5,10-Methylenetetrahydrofolate + Glycine + H2O <=> Tetrahydrofolate + L-Serine [EC 2.1.2.1]. Catalysed by glycine hydroxymethyltransferase (glyA, SHMT, K00600).
Step 7: Reaction R00588: L-Serine + Glyoxylate <=> Hydroxypyruvate + Glycine [EC 2.6.1.45]. Catalysed by alanine-glyoxylate transaminase / serine-glyoxylate transaminase / serine-pyruvate transaminase (AGXT, K00830).
Step 8: Hydroxypyruvate => D-Glycerate. Reaction R01388: D-Glycerate + NAD+ <=> Hydroxypyruvate + NADH + H+ [EC 1.1.1.26, 1.1.1.29, 1.1.1.81]. Catalysed by glycerate dehydrogenase (hprA, K00018); glycerate dehydrogenase (HPR1, K15893); glyoxylate/hydroxypyruvate reductase (HPR2_3, K15919). Alternatively: Reaction R01392: D-Glycerate + NADP+ <=> Hydroxypyruvate + NADPH + H+ [EC 1.1.1.79, 1.1.1.81]. Catalysed by glyoxylate/hydroxypyruvate reductase (HPR2_3, K15919); glyoxylate/succinic semialdehyde reductase (GLYR, K18121).
Step 9: D-Glycerate => 3-Phospho-D-glycerate. Reaction R01514: ATP + D-Glycerate <=> ADP + 3-Phospho-D-glycerate [EC 2.7.1.31]. Catalysed by D-glycerate 3-kinase (GLYK, K15918).
Step 10: From the product of step 7: Glycine => Ammonia. Reaction R01221: Glycine + Tetrahydrofolate + NAD+ <=> 5,10-Methylenetetrahydrofolate + Ammonia + CO2 + NADH + H+ [EC 1.4.1.27]. Catalysed by glycine cleavage system P protein (glycine dehydrogenase) (GLDC, gcvP, K00281); glycine cleavage system P protein (glycine dehydrogenase) subunit 1 (gcvPA, K00282); glycine cleavage system P protein (glycine dehydrogenase) subunit 2 (gcvPB, K00283); dihydrolipoyl dehydrogenase (DLD, lpd, K00382); glycine cleavage system T protein (aminomethyltransferase) (gcvT, AMT, K00605); glycine cleavage system H protein (gcvH, GCSH, K02437).

Reaction sequence 9
Step 1: Glycine => L-Serine. Reaction R00945 (glyA), as in step 6 of reaction sequence 8.
Step 2: L-Serine => Hydroxypyruvate. Reaction R00588 (AGXT), as in step 7 of reaction sequence 8.
Step 3: Hydroxypyruvate => D-Glycerate. Reaction R01388 (hprA, HPR1, HPR2_3), as in step 8 of reaction sequence 8.
Step 4: D-Glycerate => 2-Phospho-D-glycerate. Reaction R08572: D-Glycerate + ATP <=> 2-Phospho-D-glycerate + ADP [EC 2.7.1.165]. Catalysed by glycerate 2-kinase (gck, gckA, K11529).
Step 5: 2-Phospho-D-glycerate <=> Phosphoenolpyruvate. Reaction R00658 (ENO1_2_3, ENO4), as in step 9 of reaction sequence 7.
Step 6: Phosphoenolpyruvate => Oxaloacetate. Reaction R00345 (ppc), as in step 3 of reaction sequence 3.
Step 7: Oxaloacetate <=> (S)-Malate. Reaction R00342 (mdh, MDH1, MDH2), as in step 4 of reaction sequence 3.
Step 8: (S)-Malate => L-Malyl-CoA. Reaction R01256: ATP + (S)-Malate + CoA <=> ADP + Orthophosphate + L-Malyl-CoA [EC 6.2.1.9]. Catalysed by malate-CoA ligase subunit alpha (mtkB, K08692); malate-CoA ligase subunit beta (mtkA, K14067).
Step 9: L-Malyl-CoA <=> Glyoxylate. Reaction R00473 (mcl, aceB), as in step 14 of reaction sequence 1.
Step 10: Glyoxylate => Glycine. Reaction R00588 (AGXT), as in step 7 of reaction sequence 8.

Reaction sequence 10
Step 1: beta-D-Glucose 6-phosphate => D-Glucono-1,5-lactone 6-phosphate. Reaction R02736: beta-D-Glucose 6-phosphate + NADP+ <=> D-Glucono-1,5-lactone 6-phosphate + NADPH + H+ [EC 1.1.1.363, 1.1.1.49]. Catalysed by glucose-6-phosphate 1-dehydrogenase (G6PD, zwf, K00036); hexose-6-phosphate dehydrogenase (H6PD, K13937). Alternatively: Reaction R10907: beta-D-Glucose 6-phosphate + NAD+ <=> D-Glucono-1,5-lactone 6-phosphate + NADH + H+ [EC 1.1.1.363, 1.1.1.388]. Catalysed by glucose-6-phosphate 1-dehydrogenase (G6PD, zwf, K00036); NAD+ dependent glucose-6-phosphate dehydrogenase (azf, K19243).
Step 2: D-Glucono-1,5-lactone 6-phosphate => 6-Phospho-D-gluconate. Reaction R02035: D-Glucono-1,5-lactone 6-phosphate + H2O <=> 6-Phospho-D-gluconate [EC 3.1.1.31]. Catalysed by 6-phosphogluconolactonase (PGLS, pgl, K01057); 6-phosphogluconolactonase (pgl, K07404); hexose-6-phosphate dehydrogenase (H6PD, K13937).
Step 3: 6-Phospho-D-gluconate => D-Ribulose 5-phosphate. Reaction R01528: 6-Phospho-D-gluconate + NADP+ <=> D-Ribulose 5-phosphate + CO2 + NADPH + H+ [EC 1.1.1.351, 1.1.1.44]. Catalysed by 6-phosphogluconate dehydrogenase (PGD, gnd, K00033). Alternatively: Reaction R10221: 6-Phospho-D-gluconate + NAD+ <=> D-Ribulose 5-phosphate + CO2 + NADH + H+ [EC 1.1.1.343, 1.1.1.351]. Catalysed by 6-phosphogluconate dehydrogenase (PGD, gnd, K00033).
Step 4: D-Ribulose 5-phosphate <=> D-Xylulose 5-phosphate. Reaction R01529 (rpe), as in step 13 of reaction sequence 5.
Step 5: From the product of step 3: D-Ribulose 5-phosphate <=> D-Ribose 5-phosphate. Reaction R01056 (rpiA, rpiB), as in step 12 of reaction sequence 5.
Step 6: D-Ribose 5-phosphate + D-Xylulose 5-phosphate <=> Sedoheptulose 7-phosphate + D-Glyceraldehyde 3-phosphate. Reaction R01641 (tktA), as in step 11 of reaction sequence 5.
Step 7: Sedoheptulose 7-phosphate + D-Glyceraldehyde 3-phosphate <=> D-Erythrose 4-phosphate + D-Fructose 6-phosphate. Reaction R08575 (TALDO1, tal-pgi), as in step 9 of reaction sequence 5.
Step 8: D-Erythrose 4-phosphate + D-Xylulose 5-phosphate <=> D-Fructose 6-phosphate + D-Glyceraldehyde 3-phosphate. Reaction R01067 (tktA), as in step 7 of reaction sequence 5.
Step 9: D-Fructose 6-phosphate <=> alpha-D-Glucose 6-phosphate. Reaction R13199 (GPI, pgi1, tal-pgi, pgi-pmi), as in step 2 of reaction sequence 7.
Step 10: Reaction R02739: alpha-D-Glucose 6-phosphate <=> beta-D-Glucose 6-phosphate [EC 5.1.3.15, 5.3.1.9]. Catalysed by glucose-6-phosphate isomerase (GPI, pgi, K01810); glucose-6-phosphate isomerase, archaeal (pgi1, K06859); transaldolase / glucose-6-phosphate isomerase (tal-pgi, K13810); glucose/mannose-6-phosphate isomerase (pgi-pmi, K15916).

Reaction sequence 11
Step 1: Phosphoenolpyruvate => Oxaloacetate. Reaction R00345 (ppc), as in step 3 of reaction sequence 3.
Step 2: Oxaloacetate <=> L-Aspartate. Reaction R00355: L-Aspartate + 2-Oxoglutarate <=> Oxaloacetate + L-Glutamate [EC 2.6.1.1]. Catalysed by aspartate aminotransferase, cytoplasmic (GOT1, AAT2, K14454); aspartate aminotransferase, mitochondrial (GOT2, K14455).
Step 3: L-Aspartate <=> Oxaloacetate. Reaction R00355 (GOT1, GOT2), as in step 2 of reaction sequence 11.
Step 4: Oxaloacetate <=> (S)-Malate. Reaction R00342 (mdh, MDH1, MDH2), as in step 4 of reaction sequence 3.
Step 5: (S)-Malate <=> Pyruvate. Reaction R00214: (S)-Malate + NAD+ <=> Pyruvate + CO2 + NADH + H+ [EC 1.1.1.38, 1.1.1.39]. Catalysed by malate dehydrogenase (oxaloacetate-decarboxylating) (ME2, sfcA, K00027); malate dehydrogenase (decarboxylating) (K00028).
Step 6: Pyruvate <=> L-Alanine. Reaction R00258: L-Alanine + 2-Oxoglutarate <=> Pyruvate + L-Glutamate [EC 2.6.1.2]. Catalysed by alanine transaminase (GPT, ALT, K00814); glutamate--glyoxylate aminotransferase (GGAT, K14272).
Step 7: L-Alanine <=> Pyruvate. Reaction R00258 (GPT, GGAT), as in step 6 of reaction sequence 11.
Step 8: Pyruvate => Phosphoenolpyruvate. Reaction R00206 (ppdK), as in step 2 of reaction sequence 6.

Reaction sequence 12
Step 1: CO2 <=> Formylmethanofuran. Reaction R03015: Formylmethanofuran + 2 Oxidized ferredoxin + H2O <=> Methanofuran + 2 Reduced ferredoxin + CO2 + 2 H+ [EC 1.2.7.12]. Catalysed by formylmethanofuran dehydrogenase subunit A (fwdA, fmdA, K00200); formylmethanofuran dehydrogenase subunit B (fwdB, fmdB, K00201); formylmethanofuran dehydrogenase subunit C (fwdC, fmdC, K00202); formylmethanofuran dehydrogenase subunit D (fwdD, fmdD, K00203); 4Fe-4S ferredoxin (fwdH, K00204); 4Fe-4S ferredoxin (fwdF, fmdF, K00205); 4Fe-4S ferredoxin (fwdG, K11260); formylmethanofuran dehydrogenase subunit E (fwdE, fmdE, K11261).
Step 2: Formylmethanofuran => 5-Formyl-5,6,7,8-tetrahydromethanopterin. Reaction R03390: Formylmethanofuran + 5,6,7,8-Tetrahydromethanopterin <=> Methanofuran + 5-Formyl-5,6,7,8-tetrahydromethanopterin [EC 2.3.1.101]. Catalysed by formylmethanofuran--tetrahydromethanopterin N-formyltransferase (ftr, K00672).
Step 3: 5-Formyl-5,6,7,8-tetrahydromethanopterin <=> 5,10-Methenyltetrahydromethanopterin. Reaction R03464: 5,10-Methenyltetrahydromethanopterin + H2O <=> 5-Formyl-5,6,7,8-tetrahydromethanopterin + H+ [EC 3.5.4.27]. Catalysed by methenyltetrahydromethanopterin cyclohydrolase (mch, K01499).
Step 4: 5,10-Methenyltetrahydromethanopterin => 5,10-Methylenetetrahydromethanopterin. Reaction R04456: 5,10-Methylenetetrahydromethanopterin + Coenzyme F420 + H+ <=> 5,10-Methenyltetrahydromethanopterin + Reduced coenzyme F420 [EC 1.5.98.1]. Catalysed by methylenetetrahydromethanopterin dehydrogenase (mtd, K00319). Alternatively: Reaction R04455: 5,10-Methenyltetrahydromethanopterin + Hydrogen <=> 5,10-Methylenetetrahydromethanopterin + H+ [EC 1.12.98.2]. Catalysed by 5,10-methenyltetrahydromethanopterin hydrogenase (hmd, K13942).
Step 5: 5,10-Methylenetetrahydromethanopterin => 5-Methyl-5,6,7,8-tetrahydromethanopterin. Reaction R04464: 5,10-Methylenetetrahydromethanopterin + Reduced coenzyme F420 <=> 5-Methyl-5,6,7,8-tetrahydromethanopterin + Coenzyme F420 [EC 1.5.98.2]. Catalysed by 5,10-methylenetetrahydromethanopterin reductase (mer, K00320).
Step 6: 5-Methyl-5,6,7,8-tetrahydromethanopterin + Coenzyme M => 2-(Methylthio)ethanesulfonate. Reaction R04347: 5-Methyl-5,6,7,8-tetrahydromethanopterin + Coenzyme M + 2 Sodium cation(side 1) <=> 5,6,7,8-Tetrahydromethanopterin + 2-(Methylthio)ethanesulfonate + 2 Sodium cation(side 2) [EC 7.2.1.4]. Catalysed by tetrahydromethanopterin S-methyltransferase subunit A (mtrA, K00577); tetrahydromethanopterin S-methyltransferase subunit B (mtrB, K00578); tetrahydromethanopterin S-methyltransferase subunit C (mtrC, K00579); tetrahydromethanopterin S-methyltransferase subunit D (mtrD, K00580); tetrahydromethanopterin S-methyltransferase subunit E (mtrE, K00581); tetrahydromethanopterin S-methyltransferase subunit F (mtrF, K00582); tetrahydromethanopterin S-methyltransferase subunit G (mtrG, K00583); tetrahydromethanopterin S-methyltransferase subunit H (mtrH, K00584).
Step 7: 2-(Methylthio)ethanesulfonate + Coenzyme B => Methane + Coenzyme M 7-mercaptoheptanoylthreonine-phosphate heterodisulfide. Reaction R04541: Coenzyme B + 2-(Methylthio)ethanesulfonate <=> Coenzyme M 7-mercaptoheptanoylthreonine-phosphate heterodisulfide + Methane [EC 2.8.4.1]. Catalysed by methyl-coenzyme M reductase alpha subunit (mcrA, K00399); methyl-coenzyme M reductase beta subunit (mcrB, K00401); methyl-coenzyme M reductase gamma subunit (mcrG, K00402).
Step 8: Coenzyme M 7-mercaptoheptanoylthreonine-phosphate heterodisulfide => Coenzyme B + Coenzyme M. Reaction R11931: Coenzyme B + Coenzyme M + 2 Oxidized ferredoxin <=> Coenzyme M 7-mercaptoheptanoylthreonine-phosphate heterodisulfide + 2 Reduced ferredoxin + 2 H+ [EC 1.8.7.3]. Catalysed by heterodisulfide reductase subunit A2 (hdrA2, K03388); heterodisulfide reductase subunit B2 (hdrB2, K03389); heterodisulfide reductase subunit C2 (hdrC2, K03390); heterodisulfide reductase subunit A1 (hdrA1, K22480); heterodisulfide reductase subunit B1 (hdrB1, K22481); heterodisulfide reductase subunit C1 (hdrC1, K22482). Alternatively: Reaction R04540: Coenzyme M 7-mercaptoheptanoylthreonine-phosphate heterodisulfide + Dihydromethanophenazine <=> Coenzyme B + Coenzyme M + Methanophenazine [EC 1.8.98.1]. Catalysed by heterodisulfide reductase subunit D (hdrD, K08264); heterodisulfide reductase subunit E (hdrE, K08265). Alternatively: Reaction R11928: Coenzyme B + Coenzyme M + 2 Coenzyme F420 + 2 Reduced ferredoxin + 2 H+ <=> Coenzyme M 7-mercaptoheptanoylthreonine-phosphate heterodisulfide + 2 Reduced coenzyme F420 + 2 Oxidized ferredoxin [EC 1.8.98.4]. Catalysed by heterodisulfide reductase subunit A2 (hdrA2, K03388); heterodisulfide reductase subunit B2 (hdrB2, K03389); heterodisulfide reductase subunit C2 (hdrC2, K03390). Alternatively: Reaction R11943: Coenzyme B + Coenzyme M + 2 Reduced ferredoxin + 2 H+ <=> Coenzyme M 7-mercaptoheptanoylthreonine-phosphate heterodisulfide + 2 Oxidized ferredoxin + 2 Hydrogen [EC 1.8.98.5]. Catalysed by heterodisulfide reductase subunit A2 (hdrA2, K03388); heterodisulfide reductase subunit B2 (hdrB2, K03389); heterodisulfide reductase subunit C2 (hdrC2, K03390); F420-non-reducing hydrogenase large subunit (mvhA, vhuA, K14126); F420-non-reducing hydrogenase iron-sulfur subunit (mvhD, vhuD, K14127); F420-non-reducing hydrogenase small subunit (mvhG, vhuG, K14128). Alternatively: Reaction R11944: Coenzyme B + Coenzyme M + 2 Reduced ferredoxin + 2 CO2 + 2 H+ <=> Coenzyme M 7-mercaptoheptanoylthreonine-phosphate heterodisulfide + 2 Oxidized ferredoxin + 2 Formate [EC 1.8.98.6]. Catalysed by formate dehydrogenase (coenzyme F420) beta subunit (fdhB, K00125); heterodisulfide reductase subunit A2 (hdrA2, K03388); heterodisulfide reductase subunit B2 (hdrB2, K03389); heterodisulfide reductase subunit C2 (hdrC2, K03390); F420-non-reducing hydrogenase iron-sulfur subunit (mvhD, vhuD, K14127); formate dehydrogenase (coenzyme F420) alpha subunit (fdhA, K22516).

Reaction sequence 13
Step 1: Acetate <=> Acetyl phosphate. Reaction R00315: ATP + Acetate <=> ADP + Acetyl phosphate [EC 2.7.2.1, 2.7.2.15]. Catalysed by acetate kinase (ackA, K00925).
Step 2: Acetyl phosphate <=> Acetyl-CoA. Reaction R00230: Acetyl-CoA + Orthophosphate <=> CoA + Acetyl phosphate [EC 2.3.1.8]. Catalysed by phosphate acetyltransferase (pta, K00625); phosphate acetyltransferase (pta, K13788); putative phosphotransacetylase (K15024).
  Alternative to steps 1-2: Acetate => Acetyl-CoA. Reaction R00235: ATP + Acetate + CoA <=> AMP + Diphosphate + Acetyl-CoA [EC 6.2.1.1]. Catalysed by acetyl-CoA synthetase (ACSS1_2, acs, K01895); acetate/butyrate---CoA ligase (AAE7, ACN1, K01913).
Step 3: Acetyl-CoA => 5-Methyl-5,6,7,8-tetrahydromethanopterin. Reaction R09096: Acetyl-CoA + 5,6,7,8-Tetrahydromethanopterin <=> CoA + 5-Methyl-5,6,7,8-tetrahydromethanopterin + CO. Catalysed by acetyl-CoA decarbonylase/synthase, CODH/ACS complex subunit beta (cdhC, K00193); acetyl-CoA decarbonylase/synthase, CODH/ACS complex subunit delta (cdhD, acsD, K00194); acetyl-CoA decarbonylase/synthase, CODH/ACS complex subunit gamma (cdhE, acsC, K00197).
Step 4: 5-Methyl-5,6,7,8-tetrahydromethanopterin + Coenzyme M => 2-(Methylthio)ethanesulfonate. Reaction R04347 (mtrA, mtrB, mtrC, mtrD, mtrE, mtrF, mtrG, mtrH), as in step 6 of reaction sequence 12.
Step 5: 2-(Methylthio)ethanesulfonate + Coenzyme B => Methane + Coenzyme M 7-mercaptoheptanoylthreonine-phosphate heterodisulfide. Reaction R04541 (mcrA, mcrB, mcrG), as in step 7 of reaction sequence 12.
Step 6: Coenzyme M 7-mercaptoheptanoylthreonine-phosphate heterodisulfide => Coenzyme B + Coenzyme M. Reaction R11931 (hdrA2, hdrB2, hdrC2, hdrA1, hdrB1, hdrC1), as in step 8 of reaction sequence 12. Alternatively: Reaction R04540 (hdrD, hdrE), as in step 8 of reaction sequence 12. Alternatively: Reaction R11928 (hdrA2, hdrB2, hdrC2), as in step 8 of reaction sequence 12. Alternatively: Reaction R11943 (hdrA2, hdrB2, hdrC2, mvhA, mvhD, mvhG), as in step 8 of reaction sequence 12. Alternatively: Reaction R11944 (fdhB, hdrA2, hdrB2, hdrC2, mvhD, fdhA), as in step 8 of reaction sequence 12.

Reaction sequence 14
Step 1: CO2 <=> CO. Reaction R07157: CO + H2O + 2 Oxidized ferredoxin <=> CO2 + 2 Reduced ferredoxin + 2 H+ [EC 1.2.7.4]. Catalysed by anaerobic carbon-monoxide dehydrogenase, CODH/ACS complex subunit alpha (cdhA, K00192); anaerobic carbon-monoxide dehydrogenase, CODH/ACS complex subunit epsilon (cdhB, K00195); anaerobic carbon-monoxide dehydrogenase iron sulfur subunit (cooF, K00196); anaerobic carbon-monoxide dehydrogenase catalytic subunit (cooS, acsA, K00198).
Step 2: From the substrate of step 1: CO2 => Formate. Reaction R00134: Formate + NADP+ <=> CO2 + NADPH + H+ [EC 1.17.1.10]. Catalysed by formate dehydrogenase (NADP+) alpha subunit (fdhA, K05299); formate dehydrogenase (NADP+) beta subunit (fdhB, K15022). Alternatively: Reaction R12754: CO2 + Hydrogen <=> Formate [EC 1.17.98.5, 1.17.98.-]. Catalysed by formate dehydrogenase (hydrogenase) / hydrogen-dependent carbon dioxide reductase (fdhF, K22015); iron hydrogenase HydA2 (hydA2, K25123); FeS-containing electron transfer protein (hycB, K25124).
Step 3: Formate + Tetrahydrofolate => 10-Formyltetrahydrofolate. Reaction R00943: Tetrahydrofolate + Formate + ATP <=> ADP + Orthophosphate + 10-Formyltetrahydrofolate [EC 6.3.4.3]. Catalysed by formate--tetrahydrofolate ligase (fhs, K01938).
Step 4: 10-Formyltetrahydrofolate => 5,10-Methenyltetrahydrofolate. Reaction R01655: 5,10-Methenyltetrahydrofolate + H2O <=> 10-Formyltetrahydrofolate + H+ [EC 3.5.4.9]. Catalysed by methylenetetrahydrofolate dehydrogenase (NADP+) / methenyltetrahydrofolate cyclohydrolase (folD, K01491); methenyltetrahydrofolate cyclohydrolase (fchA, K01500).
Step 5: 5,10-Methenyltetrahydrofolate => 5,10-Methylenetetrahydrofolate. Reaction R01220: 5,10-Methylenetetrahydrofolate + NADP+ <=> 5,10-Methenyltetrahydrofolate + NADPH [EC 1.5.1.5]. Catalysed by methylenetetrahydrofolate dehydrogenase (NADP+) / methenyltetrahydrofolate cyclohydrolase (folD, K01491).
Step 6: 5,10-Methylenetetrahydrofolate => 5-Methyltetrahydrofolate. Reaction R07168: 5-Methyltetrahydrofolate + NAD+ <=> 5,10-Methylenetetrahydrofolate + NADH + H+ [EC 1.5.1.20, 1.5.1.54]. Catalysed by methylenetetrahydrofolate reductase (NADH) (metF, MTHFR, K00297).
Step 7: CO + 5-Methyltetrahydrofolate => Tetrahydrofolate + Acetyl-CoA. Reaction R02289: 5-Methyltetrahydrofolate + Co(I) corrinoid protein + H+ <=> Methyl-Co(III) corrinoid protein + Tetrahydrofolate [EC 2.1.1.258, 2.1.1.378, 2.1.1.385, 2.1.1.389]. Catalysed by 5-methyltetrahydrofolate corrinoid/iron sulfur protein methyltransferase (acsE, K15023). Then: Reaction R08433: Acetyl-CoA + Co(I) corrinoid protein + H+ <=> CO + Methyl-Co(III) corrinoid protein + CoA [EC 2.3.1.169]. Catalysed by acetyl-CoA synthase (acsB, K14138). Alternatively: Reaction R10243: Tetrahydrofolate + Acetyl-CoA <=> 5-Methyltetrahydrofolate + CoA + CO [EC 2.1.1.258, 2.3.1.169]. Catalysed by acetyl-CoA decarbonylase/synthase, CODH/ACS complex subunit delta (cdhD, acsD, K00194); acetyl-CoA decarbonylase/synthase, CODH/ACS complex subunit gamma (cdhE, acsC, K00197); acetyl-CoA synthase (acsB, K14138); 5-methyltetrahydrofolate corrinoid/iron sulfur protein methyltransferase (acsE, K15023).

Reaction sequence 15
Step 1: Acetyl-CoA <=> Pyruvate. Reaction R01196 (porA, porB, porD, porC, korA, korB, vorG, por), as in step 1 of reaction sequence 3.
Step 2: Pyruvate => Oxaloacetate. Reaction R00344 (PC, pycA, pycB), as in the alternative to steps 2-3 of reaction sequence 6.
Step 3: Oxaloacetate <=> (S)-Malate. Reaction R00342 (mdh, MDH1, MDH2), as in step 4 of reaction sequence 3.
Step 4: (S)-Malate <=> Fumarate. Reaction R01082 (fumA, fumB, fumC), as in step 12 of reaction sequence 1.
Step 5: Fumarate <=> Succinate. Reaction R10660: Fumarate + Coenzyme M + Coenzyme B <=> Succinate + Coenzyme M 7-mercaptoheptanoylthreonine-phosphate heterodisulfide [EC 1.3.4.1]. Catalysed by fumarate reductase (CoM/CoB) subunit A (tfrA, K18209); fumarate reductase (CoM/CoB) subunit B (tfrB, K18210).
Step 6: Succinate <=> Succinyl-CoA. Reaction R00405 (sucD, sucC), as in step 7 of reaction sequence 3.
Step 7: Succinyl-CoA <=> 2-Oxoglutarate. Reaction R01197 (korA, korB, korD, korC), as in step 8 of reaction sequence 6.

Reaction sequence 16
Step 1: Propanoyl-CoA => Propenoyl-CoA. Reaction R04432: Electron-transferring flavoprotein + Propanoyl-CoA <=> Reduced electron-transferring flavoprotein + Propenoyl-CoA [EC 1.3.8.1]. Catalysed by butyryl-CoA dehydrogenase (ACADS, bcd, K00248). Alternatively: Reaction R12356: Propanoyl-CoA + Oxygen <=> Propenoyl-CoA + Hydrogen peroxide [EC 1.3.3.6]. Catalysed by acyl-CoA oxidase (ACOX1_3, POX1, K00232).
Step 2: Propenoyl-CoA => 3-Hydroxypropionyl-CoA. Reaction R03045 (fadJ, fadB, ECHS1, acrylyl-CoA reductase (NADPH) / 3-hydroxypropionyl-CoA dehydratase / 3-hydroxypropionyl-CoA synthetase, FOX2, 3-hydroxypropionyl-coenzyme A dehydratase), as in step 5 of reaction sequence 1.
Step 3: 3-Hydroxypropionyl-CoA => 3-Hydroxypropanoate. Reaction R03158: 3-Hydroxypropanoate + CoA <=> 3-Hydroxypropionyl-CoA + H2O [EC 3.1.2.4]. Catalysed by 3-hydroxyisobutyryl-CoA hydrolase (HIBCH, K05605).
Step 4: 3-Hydroxypropanoate => 3-Oxopropanoate. Reaction R01608: 3-Hydroxypropanoate + NAD+ <=> 3-Oxopropanoate + NADH + H+ [EC 1.1.1.59]. Catalysed by 3-hydroxyisobutyrate/3-hydroxypropionate dehydrogenase (HPD1, K23146).
Step 5: 3-Oxopropanoate => Acetyl-CoA. Reaction R00705: 3-Oxopropanoate + CoA + NAD+ <=> Acetyl-CoA + CO2 + NADH + H+ [EC 1.2.1.18, 1.2.1.27]. Catalysed by malonate-semialdehyde dehydrogenase (acetylating) / methylmalonate-semialdehyde dehydrogenase (mmsA, iolA, K00140). Alternatively: Reaction R00706: 3-Oxopropanoate + CoA + NADP+ <=> Acetyl-CoA + CO2 + NADPH + H+ [EC 1.2.1.18]. Catalysed by malonate-semialdehyde dehydrogenase (acetylating) / methylmalonate-semialdehyde dehydrogenase (mmsA, iolA, K00140).

Reaction sequence 17
Step 1: Methylamine => 2-(Methylthio)ethanesulfonate. Reaction R09998: Methylamine + Coenzyme M <=> Ammonia + 2-(Methylthio)ethanesulfonate [EC 2.1.1.247, 2.1.1.248]. Catalysed by [methyl-Co(III) methylamine-specific corrinoid protein]:coenzyme M methyltransferase (mtbA, K14082); methylamine---corrinoid protein Co-methyltransferase (mtmB, K16176); monomethylamine corrinoid protein (mtmC, K16177).
Step 2: New starting compound: Dimethylamine => 2-(Methylthio)ethanesulfonate. Reaction R09999: Dimethylamine + Coenzyme M <=> 2-(Methylthio)ethanesulfonate + Methylamine [EC 2.1.1.247, 2.1.1.249]. Catalysed by [methyl-Co(III) methylamine-specific corrinoid protein]:coenzyme M methyltransferase (mtbA, K14082); dimethylamine---corrinoid protein Co-methyltransferase (mtbB, K16178); dimethylamine corrinoid protein (mtbC, K16179).
Step 3: New starting compound: Trimethylamine => 2-(Methylthio)ethanesulfonate. Reaction R09124: Trimethylamine + Coenzyme M <=> 2-(Methylthio)ethanesulfonate + Dimethylamine [EC 2.1.1.247, 2.1.1.250]. Catalysed by [methyl-Co(III) methylamine-specific corrinoid protein]:coenzyme M methyltransferase (mtbA, K14082); trimethylamine---corrinoid protein Co-methyltransferase (mttB, K14083); trimethylamine corrinoid protein (mttC, K14084).
Step 4: 2-(Methylthio)ethanesulfonate + Coenzyme B => Methane + Coenzyme M 7-mercaptoheptanoylthreonine-phosphate heterodisulfide. Reaction R04541 (mcrA, mcrB, mcrG), as in step 7 of reaction sequence 12.
Step 5: Coenzyme M 7-mercaptoheptanoylthreonine-phosphate heterodisulfide => Coenzyme B. Reaction R11931 (hdrA2, hdrB2, hdrC2, hdrA1, hdrB1, hdrC1), as in step 8 of reaction sequence 12. Alternatively: Reaction R04540 (hdrD, hdrE), as in step 8 of reaction sequence 12. Alternatively: Reaction R11928 (hdrA2, hdrB2, hdrC2), as in step 8 of reaction sequence 12. Alternatively: Reaction R11943 (hdrA2, hdrB2, hdrC2, mvhA, mvhD, mvhG), as in step 8 of reaction sequence 12. Alternatively: Reaction R11944 (fdhB, hdrA2, hdrB2, hdrC2, mvhD, fdhA), as in step 8 of reaction sequence 12.

Reaction sequence 18
Step 1: D-Gluconic acid => 2-Dehydro-3-deoxy-D-gluconate. Reaction R01538: D-Gluconic acid <=> 2-Dehydro-3-deoxy-D-gluconate + H2O [EC 4.2.1.140, 4.2.1.39]. Catalysed by gluconate/galactonate dehydratase (gnaD, K05308).
Step 2: 2-Dehydro-3-deoxy-D-gluconate => 2-Dehydro-3-deoxy-6-phospho-D-gluconate. Reaction R01541: ATP + 2-Dehydro-3-deoxy-D-gluconate <=> ADP + 2-Dehydro-3-deoxy-6-phospho-D-gluconate [EC 2.7.1.178, 2.7.1.45]. Catalysed by 2-dehydro-3-deoxygluconokinase (kdgK, K00874); 2-dehydro-3-deoxyglucono/galactono-kinase (sskdgK, K18126); 2-dehydro-3-deoxyglucono/galactono-kinase (kdgK1_2, K28886).
Step 3: Reaction R05605: 2-Dehydro-3-deoxy-6-phospho-D-gluconate <=> D-Glyceraldehyde 3-phosphate + Pyruvate [EC 4.1.2.14, 4.1.2.55]. Catalysed by 2-dehydro-3-deoxyphosphogluconate aldolase / (4S)-4-hydroxy-2-oxoglutarate aldolase (eda, K01625); 2-dehydro-3-deoxy-phosphogluconate/2-dehydro-3-deoxy-6-phosphogalactonate aldolase (kdpgA, K11395); 2-dehydro-3-deoxy-phosphogluconate/2-dehydro-3-deoxy-6-phosphogalactonate aldolase (kdgA, K28887).
Step 4: D-Glyceraldehyde 3-phosphate <=> 3-Phospho-D-glyceroyl phosphate. Reaction R01061 (GAPDH, gap2), as in step 3 of reaction sequence 5. Alternatively: Reaction R01063 (gap2, GAPA), as in step 3 of reaction sequence 5.
Step 5: 3-Phospho-D-glyceroyl phosphate <=> 3-Phospho-D-glycerate. Reaction R01512 (PGK), as in step 2 of reaction sequence 5.

Reaction sequence 19
Step 1: Formaldehyde => Glycerone. Reaction R01440: D-Xylulose 5-phosphate + Formaldehyde <=> D-Glyceraldehyde 3-phosphate + Glycerone [EC 2.2.1.3]. Catalysed by dihydroxyacetone synthase (DAS, K17100).
Step 2: Glycerone => Glycerone phosphate. Reaction R01011: ATP + Glycerone <=> ADP + Glycerone phosphate [EC 2.7.1.29]. Catalysed by triose/dihydroxyacetone kinase / FAD-AMP lyase (cyclizing) (DAK, TKFC, K00863).
Step 3: Glycerone phosphate <=> D-Fructose 1,6-bisphosphate. Reaction R01068 (fbp, ALDO, FBA, fbaB, fructose-bisphosphate aldolase / 6-deoxy-5-ketofructose 1-phosphate synthase, fructose-bisphosphate aldolase / 2-amino-3,7-dideoxy-D-threo-hept-6-ulosonate synthase), as in step 5 of reaction sequence 5.
Step 4: D-Fructose 1,6-bisphosphate => D-Fructose 6-phosphate. Reaction R00762 (fbp-SEBP, fbp, glpX, FBP, glpX-SEBP), as in step 6 of reaction sequence 5.

Reaction sequence 20
Step 1: Reaction R05338: D-Ribulose 5-phosphate + Formaldehyde <=> D-arabino-Hex-3-ulose 6-phosphate [EC 4.1.2.43]. Catalysed by 3-hexulose-6-phosphate synthase (hxlA, K08093); bifunctional enzyme Fae/Hps (fae-hps, K13812); 3-hexulose-6-phosphate synthase / 6-phospho-3-hexuloisomerase (hps-phi, K13831).
Step 2: Reaction R05339: D-arabino-Hex-3-ulose 6-phosphate <=> D-Fructose 6-phosphate [EC 5.3.1.27]. Catalysed by 6-phospho-3-hexuloisomerase (hxlB, K08094); 3-hexulose-6-phosphate synthase / 6-phospho-3-hexuloisomerase (hps-phi, K13831).
Step 3: D-Fructose 6-phosphate => D-Fructose 1,6-bisphosphate. Reaction R00756 (pfkA, pfkB, pfk, PFK9), as in step 3 of reaction sequence 7.
Step 4: D-Fructose 1,6-bisphosphate <=> D-Glyceraldehyde 3-phosphate. Reaction R01068 (fbp, ALDO, FBA, fbaB, fructose-bisphosphate aldolase / 6-deoxy-5-ketofructose 1-phosphate synthase, fructose-bisphosphate aldolase / 2-amino-3,7-dideoxy-D-threo-hept-6-ulosonate synthase), as in step 5 of reaction sequence 5.

Reaction sequence 21
Step 1: beta-D-Glucose 6-phosphate => D-Glucono-1,5-lactone 6-phosphate. Reaction R02736 (G6PD, H6PD), as in step 1 of reaction sequence 10.
Step 2: D-Glucono-1,5-lactone 6-phosphate => 6-Phospho-D-gluconate. Reaction R02035 (PGLS, pgl, H6PD), as in step 2 of reaction sequence 10.
Step 3: 6-Phospho-D-gluconate => 2-Dehydro-3-deoxy-6-phospho-D-gluconate. Reaction R02036: 6-Phospho-D-gluconate <=> 2-Dehydro-3-deoxy-6-phospho-D-gluconate + H2O [EC 4.2.1.12]. Catalysed by phosphogluconate dehydratase (edd, K01690).
Step 4: 2-Dehydro-3-deoxy-6-phospho-D-gluconate <=> D-Glyceraldehyde 3-phosphate + Pyruvate. Reaction R05605 (eda, kdpgA, kdgA), as in step 3 of reaction sequence 18.

Reaction sequence 22
Step 1: Phosphoenolpyruvate => Oxaloacetate. Reaction R00345 (ppc), as in step 3 of reaction sequence 3.
Step 2: Oxaloacetate <=> L-Aspartate. Reaction R00355 (GOT1, GOT2), as in step 2 of reaction sequence 11.
Step 3: L-Aspartate <=> Oxaloacetate. Reaction R00355 (GOT1, GOT2), as in step 2 of reaction sequence 11.
Step 4: Oxaloacetate => Phosphoenolpyruvate. Reaction R00341: ATP + Oxaloacetate <=> ADP + Phosphoenolpyruvate + CO2 [EC 4.1.1.49]. Catalysed by phosphoenolpyruvate carboxykinase (ATP) (pckA, K01610).

Name of this pathway: Carbon metabolism
KEGG reference pathway map01200
